Organism: Homo sapiens
Source: scConnect, family

Members (2):
1. GNRHR, GNRHR2

Category: Gonadotrophin-releasing hormone receptors